1,2-dibutyrin (cpd23712) in ModelSEED biochemistry

formula C11H20O5, charge 0, mass 232.0; SMILES CCCC(=O)OC[C@H](CO)OC(=O)CCC; InChIKey AWHAUPZHZYUHOM-VIFPVBQESA-N

Synonyms: beta-dibutyrin; butanoic acid, 1-(hydroxymethyl)-1,2-ethanediyl ester; dibutyrylglycerol; glycerol 1,2-dibutanoate; glycerol 1,2-dibutyrate

MetaCyc CPD-13040

Formed in:
- H2O + Tributyrin => H+ + Butyrate + 1,2-dibutyrin (rxn20048, EC 3.1.1.3)
- 1,2-dibutyrin [outside] <=> 1,2-dibutyrin [inside] (rxn29885)
Consumed in:
- Butyryl-CoA + 1,2-dibutyrin <=> CoA + Tributyrin (rxn36690, EC 2.3.1.20)